Pathway figure: AXL-1/AXIN is required for metformin-mediated AAK-2/AMPK phosphorylation and longer lifespan in C. elegans
Paper: AXIN-AMPK signaling: Implications for healthy aging. Avijit Mallick, et al. F1000Res. 2021;10:1259. PMC8764564, F2
Text mining of the figure suggests these Caenorhabditis elegans genes: axl-1, par-4, aak-2, rsks-1

Caption: Metformin treatment induces formation of AXL-1/AXIN-based lysosomal VHA-3-LMTR-3-AXL-1/PAR-4-AAK-2 (v-ATPase-Ragulator-AXIN/LKB1-AMPK) complex that is required for AAK-2/AMPK activation. The effect of metformin is partially attained via inhibition of mTORC1, but other targets of the pathway remain unknown. Green colored P shows activating phosphorylation.
